# C2x-C4a:N2x+*-*+O4a:N1x-N1b; N2x-N1a:C2x-*:C5x-C5a
KEGG reaction class RC02127 (atom-type changes at the reaction centre, the different atoms and the matched atoms)

[Substrate-product pairs]
* 4-Imidazolone-5-propanoate / Formylisoglutamine

[Reactions]
* 4-Imidazolone-5-propanoate + H2O <=> Formylisoglutamine (R04282)

[Pathways]
* Histidine metabolism (rn00340)
